MNXR166940: alpha-copaene synthase

Reaction: diphosphate + alpha-copaene = (2E,6E)-farnesyl diphosphate
Mass and charge balanced.
EC numbers: 4.2.3.133 (alpha-copaene synthase)

The same reaction in each source database:
- Rhea 33991: (2E,6E)-farnesyl diphosphate = alpha-copaene + diphosphate
